4,4'-dichlorobiphenyl
Homo sapiens, Comparative Toxicogenomics Database, MeSH C029861

4,4'-dichlorobiphenyl results in decreased expression of mRNA:
- LAMP3 (PMID 20678512)
